Regulation and effectors of the mTOR signaling pathway
Regulation of Cell Death and Epileptogenesis by the Mammalian Target of Rapamycin (mTOR): A Double-Edged Sword?. Ling-Hui Zeng, et al. Cell Cycle. ;9(12):2281-2285. PMC3934644, F1

Regulation and effectors of the mTOR signaling pathway. In response to environmental or physiological stimuli, upstream pathways, primarily involving cascades of protein kinases, may either activate (PI3K/Akt) or inhibit (AMPK) mTOR via modulation of the tuberin-hamartin complex and Rheb GTPase (not shown). In turn, mTOR controls multiple downstream pathways/effectors that individually modulate cell growth and protein synthesis, cell cycle and proliferation, and cell death/apoptosis. Abbreviations: 4EBP1 – elongation factor 4E binding protein 1; AMPK – AMP-activated protein kinase; eIF4E – elongation initiation factor 4E; mTOR – mammalian target of rapamycin; PI3K – phosphatidylinositide-3 kinase.

Text mining of the figure suggests these Homo sapiens genes: BAD, CDK2, EIF4E
